CellML model, repository Niloofar-Sh/EGFR_MAPK: Quantification of Short Term Signaling by the Epidermal Growth Factor Receptor

Publication: PMID 10514507

This CellML model runs in both COR and OpenCell to reproduce the graphs in Figure 5 of the Kholodenko et al. 1999 publication.
ABSTRACT: During the past decade, our knowledge of molecular mechanisms involved in growth factor signaling has proliferated almost explosively. However, the kinetics and control of information transfer through signaling networks remain poorly understood. This paper combines experimental kinetic analysis and computational modeling of the short term pattern of cellular responses to epidermal growth factor (EGF) in isolated hepatocytes. The experimental data show transient tyrosine phosphorylation of the EGF receptor (EGFR) and transient or sustained response patterns in multiple signaling proteins targeted by EGFR. Transient responses exhibit pronounced maxima, reached within 15-30 s of EGF stimulation and followed by a decline to relatively low (quasi-steady-state) levels. In contrast to earlier suggestions, we demonstrate that the experimentally observed transients can be accounted for without requiring receptor-mediated activation of specific tyrosine phosphatases, following EGF stimulation. The kinetic model predicts how the cellular response is controlled by the relative levels and activity states of signaling proteins and under what conditions activation patterns are transient or sustained. EGFR signaling patterns appear to be robust with respect to variations in many elemental rate constants within the range of experimentally measured values. On the other hand, we specify which changes in the kinetic scheme, rate constants, and total amounts of molecular factors involved are incompatible with the experimentally observed kinetics of signal transfer. Quantitation of signaling network responses to growth factors allows us to assess how cells process information controlling their growth and differentiation.
The original paper reference is cited below:
Quantification of Short Term Signaling by the Epidermal Growth Factor Receptor, Boris N. Kholodenko, Oleg V. Demin, Gisela Moehren, and Jan B. Hoek, 1999, The Journal of Biological Chemistry, 274, 30169-30181. PubMed ID: 10514507

Component EGF
  values: EGF = 680 nanomolar
  d(EGF)/dtime = -v1
Component R
  values: R = 100 nanomolar
  d(R)/dtime = -v1
Component Ra
  values: Ra = 0 nanomolar
  d(Ra)/dtime = v1 - 2 * v2
Component R2
  values: R2 = 0 nanomolar
  d(R2)/dtime = v2 - v3
Component RP
  values: RP = 0 nanomolar
  d(RP)/dtime = v3 + v7 + v11 + v15 + v18 + v20 - (v5 + v9 + v13)
Component R_PL
  values: R_PL = 0 nanomolar
  d(R_PL)/dtime = v5 - v6
Component R_PLP
  values: R_PLP = 0 nanomolar
  d(R_PLP)/dtime = v6 - v7
Component R_G
  values: R_G = 0 nanomolar
  d(R_G)/dtime = v9 - v10
Component R_G_S
  values: R_G_S = 0 nanomolar
  d(R_G_S)/dtime = v10 - v11
Component R_Sh
  values: R_Sh = 0 nanomolar
  d(R_Sh)/dtime = v13 - v14
Component R_ShP
  values: R_ShP = 0 nanomolar
  d(R_ShP)/dtime = v14 - (v24 + v15 + v17)
Component R_Sh_G
  values: R_Sh_G = 0 nanomolar
  d(R_Sh_G)/dtime = v17 - (v18 + v19)
Component R_Sh_G_S
  values: R_Sh_G_S = 0 nanomolar
  d(R_Sh_G_S)/dtime = v19 + v24 - v20
Component G_S
  values: G_S = 0 nanomolar
  d(G_S)/dtime = v11 + v23 - (v12 + v24)
Component ShP
  values: ShP = 0 nanomolar
  d(ShP)/dtime = v15 + v23 - v21
Component Sh_G
  values: Sh_G = 0 nanomolar
  d(Sh_G)/dtime = v18 + v21 - v22
Component Sh_G_S
  values: Sh_G_S = 0 nanomolar
  d(Sh_G_S)/dtime = v20 + v22 - v23
Component PLC_gamma
  values: PLC_gamma = 105 nanomolar
  d(PLC_gamma)/dtime = -v5
Component PLC_gamma_P
  values: PLC_gamma_P = 0 nanomolar
  d(PLC_gamma_P)/dtime = v7 - v25
Component PLC_gamma_P_I
  values: PLC_gamma_P_I = 0 nanomolar
  d(PLC_gamma_P_I)/dtime = v25
Component Grb
  values: Grb = 85 nanomolar
  d(Grb)/dtime = v12 - (v9 + v17 + v21)
Component Shc
  values: Shc = 150 nanomolar
  d(Shc)/dtime = -v13
Component SOS
  values: SOS = 34 nanomolar
  d(SOS)/dtime = v12 - (v10 + v19 + v22)
Component v1
  values: k1 = 0.003 second order rate constant, k1_ = 0.06 first order rate constant
  v1 = k1 * R * EGF - k1_ * Ra
Component v2
  values: k2 = 0.01 second order rate constant, k2_ = 0.1 first order rate constant
  v2 = k2 * Ra * Ra - k2_ * R2
Component v3
  values: k3 = 1 first order rate constant, k3_ = 0.01 first order rate constant
  v3 = k3 * R2 - k3_ * RP
Component v5
  values: k5 = 0.06 second order rate constant, k5_ = 0.2 first order rate constant
  v5 = k5 * RP * PLC_gamma - k5_ * R_PL
Component v6
  values: k6 = 1 first order rate constant, k6_ = 0.05 first order rate constant
  v6 = k6 * R_PL - k6_ * R_PLP
Component v7
  values: k7 = 0.3 first order rate constant, k7_ = 0.006 second order rate constant
  v7 = k7 * R_PLP - k7_ * RP * PLC_gamma_P
Component v9
  values: k9 = 0.003 second order rate constant, k9_ = 0.05 first order rate constant
  v9 = k9 * RP * Grb - k9_ * R_G
Component v10
  values: k10 = 0.01 second order rate constant, k10_ = 0.06 first order rate constant
  v10 = k10 * R_G * SOS - k10_ * R_G_S
Component v11
  values: k11 = 0.03 first order rate constant, k11_ = 0.0045 second order rate constant
  v11 = k11 * R_G_S - k11_ * RP * G_S
Component v12
  values: k12 = 0.0015 first order rate constant, k12_ = 0.0001 second order rate constant
  v12 = k12 * G_S - k12_ * Grb * SOS
Component v13
  values: k13 = 0.09 second order rate constant, k13_ = 0.6 first order rate constant
  v13 = k13 * RP * Shc - k13_ * R_Sh
Component v14
  values: k14 = 6 first order rate constant, k14_ = 0.06 first order rate constant
  v14 = k14 * R_Sh - k14_ * R_ShP
Component v15
  values: k15 = 0.3 first order rate constant, k15_ = 0.0009 second order rate constant
  v15 = k15 * R_ShP - k15_ * ShP * RP
Component v17
  values: k17 = 0.003 second order rate constant, k17_ = 0.1 first order rate constant
  v17 = k17 * R_ShP * Grb - k17_ * R_Sh_G
Component v18
  values: k18 = 0.3 first order rate constant, k18_ = 0.0009 second order rate constant
  v18 = k18 * R_Sh_G - k18_ * RP * Sh_G
Component v19
  values: k19 = 0.01 second order rate constant, k19_ = 0.0214 first order rate constant
  v19 = k19 * R_Sh_G * SOS - k19_ * R_Sh_G_S
Component v20
  values: k20 = 0.12 first order rate constant, k20_ = 0.00024 second order rate constant
  v20 = k20 * R_Sh_G_S - k20_ * Sh_G_S * RP
Component v21
  values: k21 = 0.003 second order rate constant, k21_ = 0.1 first order rate constant
  v21 = k21 * ShP * Grb - k21_ * Sh_G
Component v22
  values: k22 = 0.03 second order rate constant, k22_ = 0.064 first order rate constant
  v22 = k22 * Sh_G * SOS - k22_ * Sh_G_S
Component v23
  values: k23 = 0.1 first order rate constant, k23_ = 0.021 second order rate constant
  v23 = k23 * Sh_G_S - k23_ * ShP * G_S
Component v24
  values: k24 = 0.009 second order rate constant, k24_ = 0.0429 first order rate constant
  v24 = k24 * R_ShP * G_S - k24_ * R_Sh_G_S
Component v25
  values: k25 = 1 first order rate constant, k25_ = 0.03 first order rate constant
  v25 = k25 * PLC_gamma_P - k25_ * PLC_gamma_P_I
Component combined_concs
  totEGFRphos = 2 * (RP + R_PL + R_PLP + R_G + R_G_S + R_Sh + R_ShP + R_Sh_G + R_Sh_G_S)
  totPLCgammaphos = R_PLP + PLC_gamma_P
  totShcphos = R_ShP + R_Sh_G + R_Sh_G_S + ShP + Sh_G + Sh_G_S
  totGrb_EGFR = R_G + R_G_S + R_Sh_G + R_Sh_G_S
  totGrb_Shc = R_Sh_G + Sh_G + R_Sh_G_S + Sh_G_S
  totShc_EGFR = R_ShP + R_Sh_G + R_Sh_G_S
  totSOS_EGFR = R_G_S + R_Sh_G_S